CQ excites TRPA1 and TRPC3, sensitizes TRPV1, and inhibits TRPM8 through different signaling mechanisms
Excitation and Modulation of TRPA1, TRPV1, and TRPM8 Channel-expressing Sensory Neurons by the Pruritogen Chloroquine. Jonathan Y.-X. L. Than, et al. J Biol Chem. 2013 May 3;288(18):12818-12827. PMC3642326, FIGURE 7

CQ excites TRPA1 and TRPC3, sensitizes TRPV1, and inhibits TRPM8 through different signaling mechanisms. Binding of CQ to the CQ receptor MrgprA3 causes activation of Gαq and release of Gβγ. The released Gβγ then activates the TRPA1 channel, leading to opening of the channel and calcium influx. Meanwhile, activated Gαq activates PLCβ, leading to excitation of the TRPC3 channel and calcium influx. Activated Gαq also stimulates PKC and increases phosphorylation of TRPV1, leading to the sensitization of TRPV1 and subsequently enhanced itch. Activated Gαq also directly inhibits TRPM8 by binding to TRPM8 without the need to involve the PLC pathway. Inhibition of TRPM8 probably also contributes indirectly to enhanced pain and itch.

Text mining of the figure suggests these Homo sapiens genes: TRPM8, TRPV1, TRPA1, TRPC3
